A KEGG ortholog group

## Reactions catalysed
* all-trans-Polyprenyl diphosphate + 1,4-Dihydroxy-2-naphthoate <=> Demethylmenaquinol + Diphosphate + CO2 (R10757)

## Pathways
* Ubiquinone and other terpenoid-quinone biosynthesis (map00130)
* Metabolic pathways (map01100)
* Biosynthesis of secondary metabolites (map01110)
* Biosynthesis of cofactors (map01240)

## Modules
* Menaquinone biosynthesis, chorismate (+ polyprenyl-PP) => menaquinol (M00116)

## Functional classification
* KEGG Orthology (KO) > Brite Hierarchies > Protein families: metabolism > Prenyltransferases
* Enzymes > 2. Transferases > 2.5  Transferring alkyl or aryl groups, other than methyl groups > 2.5.1  Transferring alkyl or aryl groups, other than methyl groups (only sub-subclass identified to date) > 2.5.1.74  this ortholog
* Prenyltransferases > Compound prenylation > DHNA octaprenyltransferase

This ortholog is 1,4-dihydroxy-2-naphthoate polyprenyltransferase.
KEGG ortholog K02548
Symbol: menA
EC: 2.5.1.74

## Genes in model organisms
* Escherichia coli K-12 MG1655: menA
* Bacillus subtilis subsp. subtilis 168: menA
* Mycobacterium tuberculosis H37Rv: menA

## Cross-references
* COG: COG1575
* GO: 0046428

## References
* Suvarna K et al. Menaquinone (vitamin K2) biosynthesis: localization and characterization of the menA gene from Escherichia coli. J Bacteriol 180:2782-7 (1998) PMID:9573170
